Pathway figure: Curated interactions for HES1, NOTCH1, and TNFA genes using SIGNOR database
Paper: Contribution of NOTCH signaling pathway along with TNF-α in the intestinal inflammation of ulcerative colitis . Mahsa Ghorbaninejad, et al. Gastroenterol Hepatol Bed Bench. 2019;12(Suppl1):S80-S86. PMC7011072, F3
Automatic matches of the figure's words to Homo sapiens gene names (unchecked): TNF, NOTCH1, CCNT1, IKBKE, PPARG, NR3C1, E2F1, CREB1, RBPJ

Caption: Curated interactions for HES1, NOTCH1, and TNF-α genes using SIGNOR database
